Pathway: dTTP biosynthesis
Organism: Francisella tularensis subsp. novicida (strain ATCC 15482 / CCUG 33449 / U112)

Class: Pyrimidine metabolism

Member: Thymidylate synthase, gene thyA (FTN_1248), UniProt A0Q7B4, EC 2.1.1.45
  dUMP + (6R)-5,10-methylene-5,6,7,8-tetrahydrofolate = 7,8-dihydrofolate + dTMP [RHEA:12104]
  Location: Cytoplasm
  Evidence for the pathway: by sequence model
